EC 3.1.1.120: L-fucono-1,5-lactonase

Class: Hydrolases (EC 3.-.-.-) > Acting on ester bonds (EC 3.1.-.-) > Carboxylic ester hydrolases (EC 3.1.1.-)
Reaction catalysed:
- L-fucono-1,5-lactone + H2O = L-fuconate + H(+)
Rhea reactions: D-arabinono-1,4-lactone + H2O = D-arabinonate + H(+) (RHEA:23108); L-fucono-1,5-lactone + H2O = L-fuconate + H(+) (RHEA:75219); L-fucono-1,4-lactone + H2O = L-fuconate + H(+) (RHEA:75223); L-xylono-1,4-lactone + H2O = L-xylonate + H(+) (RHEA:75227); L-galactono-1,4-lactone + H2O = L-galactonate + H(+) (RHEA:75231)
Comments:
- The enzyme, characterized from the bacterium Burkholderia multivorans, participates in an L-fucose degradation pathway.
- The enzyme exhibits catalytic activity for the hydrolysis of several lactones, including L-fucono-1,4-lactone, D-arabinono-1,4-lactone, L-xylono-1,4-lactone, and L-galactono-1,4-lactone, but L-fucono-1,5-lactone is the best substrate.
Pathways recorded on its proteins:
- Carbohydrate degradation; L-fucose degradation (1)

Swiss-Prot proteins (3 in 3 organisms):
- Burkholderia ambifaria (strain ATCC BAA-244 / DSM 16087 / CCUG 44356 / LMG 19182 / AMMD) (Burkholderia cepacia (strain AMMD)): Bamb_1224 (Q0BGE1)
- Burkholderia multivorans (strain ATCC 17616 / 249): BMULJ_04915 (A0A0H3KNC4)
- Pseudoalteromonas atlantica (strain T6c / ATCC BAA-1087): Patl_0798 (P0DX22)
